Protoporphyrin-IX biosynthesis in Bdellovibrio bacteriovorus (strain ATCC 15356 / DSM 50701 / NCIMB 9529 / HD100)

Class: Porphyrin-containing compound metabolism

Sub-pathway: 5-aminolevulinate from L-glutamyl-tRNA(Glu)
Step 2 of 2: Glutamate-1-semialdehyde 2,1-aminomutase, gene hemL (Bd3449), UniProt Q6MHT9, EC 5.4.3.8
  (S)-4-amino-5-oxopentanoate = 5-aminolevulinate [RHEA:14265]
  Cofactors: pyridoxal 5'-phosphate
  Location: Cytoplasm
  Evidence for the pathway: by sequence model
